Inactive SUMF2 formylglycine-generating complex
Organism: Homo sapiens
Complex Portal accession: CPX-2803
Assembly: Homodimer

Inactive form of the formylglycine-generating enzyme which catalyzes the conversion of cysteine to 3-oxoalanine/formylglycine (FGly) in a consensus sequence within the catalytic domain of sulfatases leading to their post-translational activation. May act as a reserve of protein to form the SUMF1-SUMF2 (CPX-27470) complex variant which has reduced activity in comparison to the SUMF1 homodimer (CPX-27463) and thus regulates the activation of FGly-activated sulphatases. SUMF2 lacks the catalytic Cys-261 and Cys-266 residues that bind the catalytic copper.

Gene Ontology: endoplasmic reticulum (GO:0005783)

Components:
- SUMF2 (Inactive C-alpha-formylglycine-generating enzyme 2, UniProt Q8NBJ7), 2 copies

PDB structures: 3UIP
Evidence: physical interaction evidence used in manual assertion (ECO:0000353); intact:EBI-27039092
References: PMID 27909074